MYO1F (myosin IF)
Signalling relations curated in SPIKE. Organism: Homo sapiens.

Member of: Myo (family)
Interacts with: EWSR1 (IP) [PMID 16189514, 16713569]